Candidate Homo sapiens genes, from OCR of the figure and alias matching: STRA6, RDH10, ALDH1A1, ALDH1A2, ALDH1A3, CYP26A1, CYP26B1, CYP26C1

Caption: RA synthesis pathway. Retinol enters the target cell through the Stra6 receptor where it is oxidized via RDH10 into retinal. The second oxidation reaction is catalyzed by ALDH1A family proteins. These proteins can be inhibited by WIN 18,446 which prevents retinal’s transition to RA. RA is then either used to mediate meiosis via binding to RAR/RXR transcriptional regulators or is inactivated via CYP26 family proteins resulting in meiotic arrest until a sufficient level of active RA is present. RA: retinoic acid; Stra6: stimulated by retinoic acid gene 6; RDH10: retinol dehydrogenase 10; ALDH1A: aldehyde dehydrogenase 1A; RAR: retinoic acid receptor; RXR: retinoid X receptor; CYP26: cytochrome P450, family 26 proteins.
Paper: The role of retinoic acid in the commitment to meiosis. Rachel L. Gewiss, et al. Asian J Androl. 2021 Nov-Dec;23(6):549-554. PMC8577254, F2
Pathway figure: Retinoic acid in the commitment to meiosis
